# Ptpmt1, protein tyrosine phosphatase, mitochondrial 1 (Mus musculus)

Lipid-related gene in the LIPID MAPS Proteome Database (LMP005558). Gene ID 66461. UniProt Q3U926.

Synonyms: 1110001D10Rik; 2810004N20Rik; PLIP
Map Location: 2 E1 2
GO function: phosphatidylinositol-4,5-bisphosphate 5-phosphatase activity (IDA); protein tyrosine phosphatase activity (IEA); protein tyrosine/serine/threonine phosphatase activity (IBA)
GO process: inositol phosphate dephosphorylation (IBA); phosphatidylinositol metabolic process (IC); protein dephosphorylation (IBA)
GO component: mitochondrial inner membrane (ISO); mitochondrion (IDA)
Domains: Dual specificity phosphatase; Dual specificity phosphatase, catalytic domain; Protein-tyrosine phosphatase, active site; Protein-tyrosine phosphatase-like; Protein-tyrosine/Dual specificity phosphatase